FNDC3B (fibronectin type III domain containing 3B)
Signalling relations curated in SPIKE. Organism: Homo sapiens.

Upstream: MIR143 inhibits (-) FNDC3B. Luciferase activity assay [Zhang 2009, PMID 19472311]